TSC2 (Homo sapiens): relations recorded in INOH
The pairs below are inferred automatically from reactions and complexes. Any citations are for those, not for the pair itself. Where INOH names a whole class, such as kinases, every member is listed, tested or not.

TSC2 has its phosphorylation controlled by AKT1 [PMID 12150915, 12172553, 12271141, 12438239, 12582162, 12820960 and 71 more]; AKT2 [PMID 12150915, 12167664, 12172553, 12423332, 12869586, 15314020 and 7 more]; AKT3 [PMID 12150915, 12172553, 15780592, 17604717, 17988211, 18466115 and 2 more]; PRKAA1 [PMID 14651849, 15647351, 15780592, 15963462, 17097148, 17277771 and 24 more]; PRKAA2 [PMID 14651849, 15780592, 17097148, 17277771, 17386266, 18466115 and 1 more]; PRKAB1 [PMID 14651849, 15780592, 17097148, 17277771, 17386266, 18466115 and 1 more]; PRKAB2 [PMID 14651849, 15780592, 17097148, 17277771, 17386266, 18466115 and 1 more]; PRKAG1 [PMID 14651849, 15780592, 17097148, 17277771, 17386266, 18466115 and 1 more]; PRKAG2 [PMID 14651849, 15780592, 17097148, 17277771, 17386266, 18466115 and 1 more]; PRKAG3 [PMID 14651849, 15780592, 17097148, 17277771, 17386266, 18466115 and 1 more].
TSC2 has its state changed by AKT1 [PMID 12150915, 12172553, 12271141, 12438239, 12582162, 12820960 and 71 more]; AKT2 [PMID 12150915, 12167664, 12172553, 12423332, 12869586, 15314020 and 7 more]; AKT3 [PMID 12150915, 12172553, 15780592, 17604717, 17988211, 18466115 and 2 more].